ZA inhibits the RANKL/RANK pathway
Various pathways of zoledronic acid against osteoclasts and bone cancer metastasis: a brief review. Lianwei Wang, et al. BMC Cancer. 2020;20:1059. PMC7607850, Fig. 1

ZA inhibits the RANKL/RANK pathway. The RANKL is thought to bind with RANK, and their complex recruits TNF receptor-associated factors (TRAF6), activates phosphatidylinositol 3-kinase (PI3K)/protein kinase B (Akt)/mTOR pathway and subsequently nuclear factor kappa B (NF-κB) pathway, as well as nuclear factor of activation of T cells-1 (NFATc1), JNK, Erk and p38MAPK. ZA decreases the expression of RANKL to inhibit osteoclastogenesis, in addition, it is reported that ZA also inhibits NFATc1, suppresses NF-κB pathway, as well as inhibiting the phosphorylation of the nuclear translocation of p65, besides, ZA also inhibits non-canonical Wnt signaling through decreasing the signaling protein levels of Wnt5a, CaMKII, and the Ca2+ levels, and finally inhibits osteoclasts survival, proliferation, differentiation and apoptosis

Candidate Homo sapiens genes, from OCR of the figure and alias matching: TRAF6, MTOR, NFATC1
